MNXR193323: 3-hydroxyacyl-[acyl-carrier-protein] dehydratase

Reaction: a (3R)-3-hydroxy-4-methylpentanoyl-[acp] (MNXM1133892) = a (2E)-4-methylpent-2-enoyl-[acp] (MNXM1133897) + H2O (WATER)
Mass and charge balanced.
Compounds:
- a (3R)-3-hydroxy-4-methylpentanoyl-[acp] (MNXM1133892; metacycM:4-Methyl-3-Hydroxypentanoyl-ACP), C20H35N3O10PS*2, charge -1, SMILES [*]N[C@@H](COP(=O)([O-])OCC(C)(C)[C@@H](O)C(=O)NCCC(=O)NCCSC(=O)C[C@H](O)C(C)C)C([*])=O
- a (2E)-4-methylpent-2-enoyl-[acp] (MNXM1133897; metacycM:4-Methylpent-2-enoyl-ACP), C20H33N3O9PS*2, charge -1, SMILES [*]N[C@@H](COP(=O)([O-])OCC(C)(C)[C@@H](O)C(=O)NCCC(=O)NCCSC(=O)/C=C/C(C)C)C([*])=O
- H2O (WATER; mnx:WATER), H2O, charge 0, SMILES [H]O[H]
EC numbers: 4.2.1.59 (3-hydroxyacyl-[acyl-carrier-protein] dehydratase)

The same reaction in each source database:
- MetaCyc RXN-21677: a (3R)-3-hydroxy-4-methylpentanoyl-[acp] => a (2E)-4-methylpent-2-enoyl-[acp] + H2O
